# D-proline reductase (dithiol) PrdB
KEGG ortholog K10794
Symbol: prdB
EC: 1.21.4.1

Reactions catalysed
* 5-Aminopentanoate <=> D-Proline (R02825)

Pathways
* Arginine and proline metabolism (map00330)
* D-Amino acid metabolism (map00470)
* Metabolic pathways (map01100)

Functional classification
* Enzymes > 1. Oxidoreductases > 1.21  Catalysing the reaction X-H + Y-H = X-Y > 1.21.4  With a disulfide as acceptor > 1.21.4.1  D-proline reductase

Cross-references
* GO: 0050002

References
* Kabisch UC et al. Identification of D-proline reductase from Clostridium sticklandii as a selenoenzyme and indications for a catalytically active pyruvoyl group derived from a cysteine residue by cleavage of a proprotein. J Biol Chem 274:8445-54 (1999) doi:10.1074/jbc.274.13.8445
